Trak1 (MGI:MGI:1914345)
GO-CAM causal activity model. Organism: Mus musculus.

Annotated activities:
- Trak1 has GABA receptor binding [direct assay: PMID 16380713]